MNXR123928: L-glutamate:proton symport

Reaction: 2 PMF [side 1] + L-glutamate [side 1] = 2 PMF [side 2] + L-glutamate [side 2]
Mass and charge balanced. Transport between compartments.
Compounds:
- PMF (MNXM01; mnx:PMF), H, charge 1, SMILES [H+]
- L-glutamate (MNXM741173; chebi:29985), C5H8NO4, charge -1, SMILES [NH3+][C@@H](CCC(=O)[O-])C(=O)[O-]

The same reaction in each source database:
- MetaCyc TRANS-RXN-162 (L-glutamate:proton symport): 2 H+ [outside] + L-glutamate [outside] <=> 2 H+ [inside] + L-glutamate [inside]
- Rhea 29027: L-glutamate(in) + 2 H(+)(in) = L-glutamate(out) + 2 H(+)(out)
- ModelSEED rxn29068 (TRANS-RXN-162.cp; L-glutamate:proton symport): L-Glutamate [outside] + 2 H+ [outside] = L-Glutamate [inside] + 2 H+ [inside]
